Pathway figure: KRAS, Hedgehog, Wnt and the twisted developmental biology of pancreatic ductal adenocarcinoma
Paper: KRAS, Hedgehog, Wnt and the twisted developmental biology of pancreatic ductal adenocarcinoma. John P. Morris, et al. Nat Rev Cancer. ;10(10):683-695. PMC4085546, Figure 2
Candidate Homo sapiens genes, from OCR of the figure and alias matching: VEGFA, MMP9, SMO, KRAS

Caption: Although the pancreatic ductal adenocarcinoma (PDAC) epithelium overexpresses Hedgehog (Hh), ligand-dependent canonical signalling is activated in stromal cells, including cancer-associated fibroblasts, infiltrating bone marrow-derived cells and subsets of endothelial cells, through the patched (PTC)–smoothened (SMO) axis. In turn, these cells directly proliferate or produce factors that might enhance tumour cell growth (potentially through secreted growth factors or by changing extracellular matrix (ECM) composition) and angiogenesis in a paracrine fashion (the factors that have been identified are indicated). Furthermore, cancer-associated fibroblasts and other Hh-responsive cells might produce cytokines and other molecules that communicate with infiltrating immune cells. Conversely, autocrine activation through this canonical pathway does not seem to occur in the tumour epithelium. Gli activity is maintained in part by activation of GLI1 through alternative signalling pathways, such as mutant KRAS expression and transforming growth factor-β (TGFβ) signalling. ANGPT1, angiopoietin 1; IGF, insulin-like growth factor; MMP9, matrix metalloproteinase 9; VEGFA, vascular endothelial growth factor A.
